Organism: Homo sapiens
Source: UbiBrowser, known E3 ligase substrates

Substrates (2):
- H2AC11 (H2A clustered histone 11): PMID 16359901
- SMARCAD1 (SNF2 related chromatin remodeling ATPase with DExD box 1): PMID 29888761

E3 family: RING
E3 ubiquitin ligase: RING1 (ring finger protein 1)
